MNXR201613: medium-chain-enoyl-CoA hydratase

Reaction: a medium-chain (3S)-3-hydroxyacyl-CoA (MNXM1561157) = a medium-chain (2E)-enoyl-CoA (MNXM97698) + H2O (WATER)
Not balanced or not checked.
Compounds:
- a medium-chain (3S)-3-hydroxyacyl-CoA (MNXM1561157; chebi:191200), C24H35N7O18P3S*, charge -4, SMILES [*][C@H](O)CC(=O)SCCNC(=O)CCNC(=O)[C@H](O)C(C)(C)COP(=O)([O-])OP(=O)([O-])OC[C@H]1O[C@@H](N2C=NC3=C2N=CN=C3N)[C@H](O)[C@@H]1OP(=O)([O-])[O-]
- a medium-chain (2E)-enoyl-CoA (MNXM97698; chebi:83726), C24H33N7O17P3S*, charge -4, SMILES [*]/C=C/C(=O)SCCNC(=O)CCNC(=O)[C@H](O)C(C)(C)COP(=O)([O-])OP(=O)([O-])OC[C@H]1O[C@@H](N2C=NC3=C2N=CN=C3N)[C@H](O)[C@@H]1OP(=O)([O-])[O-]
- H2O (WATER; mnx:WATER), H2O, charge 0, SMILES [H]O[H]
EC numbers: 4.2.1.74 (medium-chain-enoyl-CoA hydratase)

The same reaction in each source database:
- Rhea 71647: a medium-chain (3S)-3-hydroxyacyl-CoA = a medium-chain (2E)-enoyl-CoA + H2O
